Glycerophospholipid metabolism in Clostridium acetobutylicum (strain ATCC 824 / DSM 792 / JCM 1419 / IAM 19013 / LMG 5710 / NBRC 13948 / NRRL B-527 / VKM B-1787 / 2291 / W)

Class: Membrane lipid metabolism

Member: Glycerol-3-phosphate dehydrogenase [NAD(P)+], gene gpsA (CA_C1712), UniProt Q97ID6, EC 1.1.1.94
  dihydroxyacetone phosphate + NADH + H(+) => sn-glycerol 3-phosphate + NAD(+) [RHEA:11092]
  dihydroxyacetone phosphate + NADPH + H(+) => sn-glycerol 3-phosphate + NADP(+) [RHEA:11096]
  Location: Cytoplasm
  Function: Catalyzes the reduction of the glycolytic intermediate dihydroxyacetone phosphate (DHAP) to sn-glycerol 3-phosphate (G3P), the key precursor for phospholipid synthesis.
  Evidence for the pathway: by sequence model
